Protein complexes predicted from mass spectrometry experiments, hu.MAP 3.0, confidence level 2 of 6 (1 is the highest)
Organism: Homo sapiens

Complex 07349.1: ADCY7, ZDHHC12, SLC41A3, DHRS7
Complex 07350.1: MDP1, BTBD9
Complex 07351.1: CORO1A, CORO6, CORO1B
Complex 07352.1: C8B, ISM2, DPY19L3, RSPO3
Complex 07353.1: LMNB1, ATP2A3, TMCO1
Complex 07354.1: ACTA2, FLII, LRRFIP1, TMOD3
Complex 07355.1: SPTB, IL13
Complex 07356.1: IFNGR2, SMIM11
Complex 07357.1: TTI1, IPO13, BRAT1, DNAAF5
Complex 07358.1: AMD1, ZNF805, USP54, CLEC11A
Complex 07359.1: SBNO1, ERN1, RAD54L, NTAQ1
Complex 07360.1: USP33, USP20
Complex 07361.1: PPM1B, SNX27, FEZ2
Complex 07362.1: GP5, SNX19
Complex 07363.1: TK2, CDCA8
Complex 07364.1: P16619, CMC1, PAFAH2
Complex 07365.1: KDELR2, DHRS7B, SFXN4, NDUFA11, SLC35E1, ABCB6, SLC7A11, SLC5A6
Complex 07366.1: DR1, DRAP1, UTP11
Complex 07367.1: LRRC32, RTN4R, TNFRSF10D, NAGPA
Complex 07368.1: SPINK2, MIPEP, CDC42SE1
Complex 07369.1: CYP26A1, TAPT1, KCNS3, KCNQ5, SUCO
Complex 07370.1: PCDHGB7, PCDHGA4
Complex 07371.1: ALAS1, RCHY1
Complex 07372.1: HNRNPH1, HNRNPH2, COPRS
Complex 07373.1: COL8A2, COL4A6, MVP, PARP4
Complex 07374.1: ATE1, LINGO2, QKI, REG4
Complex 07375.1: PABPC1L, PAIP2, MKRN2, PAIP1
Complex 07376.1: C5, C4BPA, ANKRD22, PHF11
Complex 07377.1: DDX42, H2AJ, ORC6
Complex 07378.1: FDXR, PPOX, PDPR, FOXRED1
Complex 07379.1: MON2, CIAO2B
Complex 07380.1: TSPO, SLC5A8
Complex 07381.1: APBA3, NFX1, RAPGEF6, SCLY
Complex 07382.1: DYNC1I1, DYNC1LI2, DYNLT3, PCBP4, DYNLT1, DYNC1I2, DYNC1H1, DYNLRB1, DYNC1LI1
Complex 07383.1: PTPRF, SLC8A1, ACVR1B, FKBP1B, ACVR1, KCNK18, TMEM204
Complex 07384.1: ITCH, NDFIP2
Complex 07385.1: ENTREP1, TMEM255A, LDLRAD3, ITCH, WWP1
Complex 07386.1: SREBF2, FRMD5
Complex 07387.1: BIRC2, DIABLO
Complex 07388.1: VAPB, ACBD5
